SynGO synapse annotation of Nrxn3
GO-CAM causal activity model. Organism: Mus musculus.
Rationale: Fig.5: "Nrx3-C1ql2/3 Signaling Recruits KARs in Cultured Hippocampal Neurons" - "To define the roles for Nrx3-C1ql2/3 interactions in organizing KAR-containing synapses, we expressed Nrx3β+SS525b together with C1ql2 and C1ql3 (C1ql2+3) on the surface of HEK293 cells and cocultured them with C1ql2/3 null hippocampal neurons. We found that endogenous GluK2/3, as well as neuroligin 1 (NL1, a receptor that binds to all Nrx isoforms) and PSD95, accumulated in hippocampal neurons contacting HEK293 cells (Figure 5A). However, when Nrx3β+SS525b was expressed without C1ql2+3, NL1 and PSD95, but not GluK2/3, formed clusters in C1ql2/3 null hippocampal neurons (Figure 5A). " Note: the role of C1ql2/3 is further detailed in other figures of the paper.. Experimental description: Endogenous C1ql2, C1ql3, and GluK2/3 immunoreactivities in WT hippocampus. Arrows indicate CA3 stratum lucidum. Insets show immunoreactivity in mice lacking a corresponding gene to confirm antibody specificity. (Legend Fig. 1A, p. 754) - Overexpressed Nrx3 is of mouse species: "a set of constructs for Mus musculus Nrx3β (+SS4+SS5)-ectodomain (RefSeq: NP_001239003.1"

Annotated activities:
1. activity of Nrxn3 [cell-based assay, confocal microscopy, over expression analysis: PMID 27133466]
   part of: postsynaptic density assembly (occurs in glutamatergic synapse (part of hippocampal formation)) [PMID 27133466]

Gene products: Nrxn3